Text mining of the figure suggests these Homo sapiens genes: CSF1, CSF1R, SNHG14, SAP30, TFPI, SIPA1, RRP1B, BRD4, EZH2, NME1, NDN, PI16, TXNIP, TGFBR1, TGFB1, PTEN, TGFBR3, TGFB3
Text mining of the figure suggests these Mus musculus genes: Csf1, Csf1r, Snhg14, Sap30, Tfpi, Sipa1, Rrp1b, Brd4, Ezh2, Nme1, Ndn, Pi16, Txnip, Tgfbr1, Tgfb1, Pten, Tgfbr3, Tgfb3, Trp53, 106821731

Caption: A putative transcriptional network that we have termed the “Diasporin Pathway” was constructed by applying the Occam’s Razor principle, i.e. the simplest explanation is likely correct, by minimizing the number of potential interactions that would still explain the results. The pathway consists primarily of the seven ECM eQTL/metastasis efficiency modifier candidate genes as well as a number of factors that are known to be modulators of metastasis. The transcriptional relationship between each gene was determined by using qPCR and microarray expression analysis of the highly metastatic Mvt-1 cell line stably transfected with one of the seven candidate genes. At this stage of analysis, Brd4 and Rrp1b appear to be at the heart of this network since both physically interact with the previously described metastasis efficiency modifier Sipa1.
Paper: The Diasporin Pathway: a tumor progression-related transcriptional network that predicts breast cancer survival. Nigel P. S. Crawford, et al. Clin Exp Metastasis. ;25(4):357-369. PMC2410042, F2
Pathway figure: Diasporin Pathway: a tumor progression-related transcriptional network that predicts breast cancer survival
